# aliphatic sulfonate oxidoreductase catalytic subunit
KEGG ortholog K27878
Symbol: wor5
EC: 1.97.1.13

## Functional classification
KEGG Orthology (KO) > Not Included in Pathway or Brite > Unclassified: metabolism > Enzymes with EC numbers
Enzymes > 1. Oxidoreductases > 1.97  Other oxidoreductases > 1.97.1  Sole sub-subclass for oxidoreductases that do not belong in the other subclasses > 1.97.1.13  aliphatic sulfonate oxidoreductase

## Cross-references
COG: COG2414

## References
Mathew LG et al. An unprecedented function for a tungsten-containing oxidoreductase. J Biol Inorg Chem 27:747-758 (2022) doi:10.1007/s00775-022-01965-0
